SP110 (SP110 nuclear body protein)
Signalling relations curated in SPIKE. Organism: Homo sapiens.

Interacts with: NDUFV2 (IP) [PMID 16169070]